Phenanthrene-9,10-oxide (cpd08281) in ModelSEED biochemistry

formula C14H10O, charge 0, mass 194.0; SMILES c1ccc2c(c1)-c1ccccc1[C@@H]1O[C@H]21; InChIKey PXPGRGGVENWVBD-OKILXGFUSA-N

KEGG C11429

Formed in:
- NADH + O2 + H+ + Phenanthrene => H2O + NAD + Phenanthrene-9,10-oxide (rxn03925, EC 1.14.13.-)
Consumed in:
- H2O + Phenanthrene-9,10-oxide <=> trans-9(S),10(S)-Dihydrodiolphenanthrene (rxn03929, EC 3.3.2.-)
- Phenanthrene-9,10-oxide => 9-Phenanthrol (rxn07521)